RHEA:34287: tyrosinase

Enzyme classification: EC 1.14.18.1, tyrosinase
Equation: 2 L-dopa + O2 = 2 L-dopaquinone + 2 H2O
Left side:
- 2 x L-dopa [L-dopa zwitterion]: CHEBI:57504; formula C9H11NO4, charge 0; SMILES [NH3+][C@@H](Cc1ccc(O)c(O)c1)C(=O)[O-]
- O2 [dioxygen]: CHEBI:15379; formula O2, charge 0; SMILES O=O
Right side:
- 2 x L-dopaquinone [L-dopaquinone zwitterion]: CHEBI:57924; formula C9H9NO4, charge 0; SMILES [NH3+][C@@H](CC1=CC(=O)C(=O)C=C1)C(=O)[O-]
- 2 x H2O [water]: CHEBI:15377; formula H2O, charge 0; SMILES O
Reaction SMILES (left to right): [NH3+][C@@H](CC1=CC=C(O)C(O)=C1)C(=O)[O-].[NH3+][C@@H](CC1=CC=C(O)C(O)=C1)C(=O)[O-].O=O>>[NH3+][C@@H](CC1=CC(=O)C(=O)C=C1)C(=O)[O-].[NH3+][C@@H](CC1=CC(=O)C(=O)C=C1)C(=O)[O-].[H]O[H].[H]O[H]
Status: approved, chemically balanced.
Cross-references: Reactome R-HSA-5662692.3; MetaCyc RXN-13061; KEGG R00045
Comment: RHEA:34287 part of RHEA:18117

Enzymes curated in Swiss-Prot (53 proteins, 42 organisms):
- Anopheles gambiae (African malaria mosquito): Multicopper oxidase 3 (A5YVV0; physiological direction left-to-right; experimental; PMID:22479493, PMID:25701385); Lac2, Laccase 2 (Q58IU3; physiological direction left-to-right; experimental; PMID:22198355)
- Aspergillus oryzae (strain ATCC 42149 / RIB 40) (Yellow koji mold): melO, Tyrosinase (Q00234; experimental; PMID:7893753)
- Hahella sp. (strain CCB-MM4): BTA51_09820, Tyrosinase HcTyr1 (A0A261GRE4; experimental; PMID:39382070); BTA51_03560, Tyrosinase HcTyr2 (A0A261GVB1; experimental; PMID:39382070)
- Homo sapiens (Human): TYR, Tyrosinase (P14679; physiological direction left-to-right; experimental; PMID:28661582)
- Mus musculus (Mouse): Tyr, Tyrosinase (P11344; experimental; PMID:1537333)
- Pelophylax lessonae (Pool frog) (Rana lessonae): Tyr, Tyrosinase (Q0MVP0; experimental; PMID:18950728, PMID:19101648, PMID:6798971, PMID:6814426)
- Pholiota microspora (White-rot fungus) (Pholiota nameko): tyr1, Tyrosinase (A7BHQ9; experimental; PMID:17617709)
- Sarcophaga argyrostoma (Flesh fly) (Liopygia argyrostoma): PPO3, Phenoloxidase 3 (C0HJM0; experimental)
- Tribolium castaneum (Red flour beetle): Laccase 2 (Q49I41; physiological direction left-to-right; experimental; PMID:22198355)
- Agaricus bisporus (White button mushroom): PPO3, Polyphenol oxidase 3 (C7FF04); PPO4, Polyphenol oxidase 4 (C7FF05); PPO2, Polyphenol oxidase 2 (O42713); PPO1, Polyphenol oxidase 1 (Q00024)
- Anopheles sinensis (Mosquito): Lac2, Laccase 2 (A0A084WL27; physiological direction left-to-right; by similarity)
- Apis mellifera (Honeybee): lac2, Laccase 2 (A0A7M7GPP7; physiological direction left-to-right; by similarity)
- Aspergillus flavus (strain ATCC 200026 / FGSC A1120 / IAM 13836 / NRRL 3357 / JCM 12722 / SRRC 167): ustQ, Tyrosinase ustQ (B8NM74; by similarity)
- Aspergillus fumigatus (strain ATCC MYA-4609 / CBS 101355 / FGSC A1100 / Af293) (Neosartorya fumigata): tyr1, Tyrosinase (Q8J130)
- Bombyx mori (Silk moth): Laccase2, Laccase 2 (A0A8R2QVC6; physiological direction left-to-right; by similarity); Phenoloxidase subunit 1 (Q27451); Phenoloxidase subunit 2 (Q27452)
- Bos taurus (Bovine): TYR, Tyrosinase (Q8MIU0; by similarity)
- Canis lupus familiaris (Dog) (Canis familiaris): TYR, Tyrosinase (P54834; by similarity)
- Coturnix japonica (Japanese quail) (Coturnix coturnix japonica): TYR, Tyrosinase (Q08410; by similarity)
- Drosophila erecta (Fruit fly): PPO3, Phenoloxidase 3 (Q8I1F6)
- Drosophila melanogaster (Fruit fly): stw, Laccase 2 (A1Z6F5; physiological direction left-to-right; by similarity); PPO2, Phenoloxidase 2 (Q9V521); PPO3, Phenoloxidase 3 (Q9W1V6)
- Felis catus (Cat) (Felis silvestris catus): TYR, Tyrosinase (P55033; by similarity)
- Galleria mellonella (Greater wax moth): Phenoloxidase subunit 2 (Q6UEH6; by similarity)
- Gallus gallus (Chicken): TYR, Tyrosinase (P55024; by similarity)
- Gorilla gorilla gorilla (Western lowland gorilla): TYR, Tyrosinase (Q9BDE0; by similarity)
- Manduca sexta (Tobacco hawkmoth) (Tobacco hornworm): Phenoloxidase subunit 1 (O44249); ppo, Phenoloxidase subunit 2 (Q25519); Laccase 2 (Q8I8Y0; physiological direction left-to-right; by similarity)
- Megacopta punctatissima (Japanese common plataspid stinkbug): laccase2, Laccase 2 (E9RH11; physiological direction left-to-right; by similarity)
- Monochamus alternatus (Japanese pine sawyer beetle): Laccase 2 (A7XQS2; physiological direction left-to-right; by similarity)
- Neurospora crassa (strain ATCC 24698 / 74-OR23-1A / CBS 708.71 / DSM 1257 / FGSC 987): T, Tyrosinase (P00440)
- Nysius plebeius (Australian false chinch bug): laccase2, Laccase 2 (E9RH12; physiological direction left-to-right; by similarity)
- Oryzias latipes (Japanese rice fish) (Japanese killifish): tyr, Tyrosinase (P55025)
- Pelodiscus sinensis (Chinese softshell turtle) (Trionyx sinensis): TYR, Tyrosinase (P55026)
- Pelophylax nigromaculatus (Black-spotted frog) (Rana nigromaculata): TYR, Tyrosinase (Q04604; by similarity)
- Podospora anserina (Pleurage anserina): TYR, Tyrosinase (Q92396)
- Rhizobium meliloti (Ensifer meliloti) (Sinorhizobium meliloti): mepA, Tyrosinase (P33180)
- Riptortus pedestris (Bean bug): laccase2, Laccase 2 (E9RH10; physiological direction left-to-right; by similarity)
- Simulium damnosum (Black fly): Phenoloxidase subunit 1 (P85046)
- Spodoptera litura (Asian cotton leafworm): PPO1, Phenoloxidase 1 (Q3ZPT5; by similarity)
- Streptomyces antibioticus: melC2, Tyrosinase (P07524)
- Streptomyces galbus: melC2, Tyrosinase (P55022)
- Streptomyces glaucescens: melC2, Tyrosinase (P06845)
- Streptomyces lincolnensis: melC2, Tyrosinase (P55023)
- Ustilaginoidea virens (Rice false smut fungus) (Villosiclava virens): ustQ, Tyrosinase ustQ (A0A8E5HUS5; by similarity)

Literature: PMID:21416076, PMID:17617709, PMID:7873577
